A drug

Properties:
* Formula: C19H18N2O4
* Exact mass: 338.1267
* Mol weight: 338.36

Efficacy:
* Antidepressant, Monoamine oxidase A (MAO-A) inhibitor

Targets:
* MAOA

Pathways of the targets:
* Glycine, serine and threonine metabolism
* Arginine and proline metabolism
* Histidine metabolism
* Tyrosine metabolism
* Phenylalanine metabolism
* Tryptophan metabolism
* Drug metabolism - cytochrome P450
* Serotonergic synapse
* Dopaminergic synapse

Interactions:
* Drug interaction

Class:
* Neuropsychiatric agent
* DG01568 MAO inhibitor
* DG01558 Monoamine oxidase A inhibitor

Name of this drug: Cimoxatone (INN)
KEGG drug D02581

Comment:
* Chemical group:

Cross-references:
* CAS:
* 73815-11-9
* PubChem:
* ChEMBL:
* LigandBox:
* NIKKAJI:
